ITCH (itchy E3 ubiquitin protein ligase homolog (mouse))
Signalling relations curated in SPIKE. Organism: Homo sapiens.

- Member of: NUMB-ITCH (complex)
- Upstream: MIR106B inhibits (-) ITCH. Luciferase activity assay [Sampath 2009, PMID 19096009]
- Upstream: JNK activates (+) ITCH by phosphorylation [Yuan 2009, PMID 18786561]
- Upstream: PCBP2 activates (+) ITCH by physical interaction [You 2009, PMID 19881509]
- Upstream: MAPK8 activates (+) the regulation of CFLAR by ITCH by dephosphorylation, acting on ITCH [Chang 2006, PMID 16469705]
- Upstream: ITCH inhibits (-) ITCH by ubiquitination [Azakir 2009, PMID 19341794]
- Upstream: YAP1 inhibits (-) the regulation of TP73 by ITCH by dephosphorylation, acting on ITCH [Bitomsky 2009, PMID 19788416]
- Upstream: N4BP1 inhibits (-) ITCH by physical interaction [Oberst 2007, PMID 17592138]
- Downstream: ITCH inhibits (-) CFLAR by ubiquitination [Yuan 2009, PMID 18786561]
- Downstream: ITCH inhibits (-) MAVS by ubiquitination [You 2009, PMID 19881509]
- Downstream: ITCH inhibits (-) SMAD7 by ubiquitination [Lallemand 2005, PMID 15946939]
- Downstream: ITCH regulates (effect not stated) SH3GL2 by ubiquitination [Angers 2004, PMID 14684745]
- Downstream: ITCH inhibits (-) ITCH by ubiquitination [Azakir 2009, PMID 19341794]
- Downstream: ITCH inhibits (-) TP73 by ubiquitination [Bitomsky 2009, PMID 19788416]
- Downstream: ITCH inhibits (-) GLI1 by ubiquitination [Di Marcotullio 2007, PMID 17312394]
- Downstream: ITCH inhibits (-) TP63 by ubiquitination [Rossi 2006, PMID 16908849] [Rossi 2006, PMID 16861923]
- Interacts with: NEDD9 (IP) [PMID 15051726]; NOTCH1 (IP) [PMID 10940313, 16713569]; SFN [PMID 15778465]; NUMB [PMID 12682059]; PSMB9 [PMID 17174309]; SMAD7 [PMID 15946939]; ATN1 (IP) [PMID 16713569]; SGK3 [PMID 16888620]; DTX1 [PMID 17028573]; SH3GL2 [PMID 14684745]; TP73 (IP) [PMID 15678106]; CBLC [PMID 12226085]; CBL (IP) [PMID 12226085]; MAP3K1 [PMID 19710465]